MNXR201325: reaction in the MetaNetX namespace

Reaction: a medium-chain fatty aldehyde + NAD(+) + H2O = NADH + a medium-chain fatty acid
Not balanced or not checked.

The same reaction in each source database:
- Rhea 69763: a medium-chain fatty aldehyde + NAD(+) + H2O = a medium-chain fatty acid + NADH + 2 H(+)
